Pathway figure: Brain Arteriovenous Malformation Pathogenesis: A Response-to-Injury Paradigm
Paper: Brain Arteriovenous Malformation Pathogenesis: A Response-to-Injury Paradigm. Helen Kim, et al. Acta Neurochir Suppl. ;111:83-92. PMC3187860, Fig. 1
Text mining of the figure suggests these Homo sapiens genes: ENG, EPHB4, SMAD2, SMAD3

Caption: The blue shaded area is a simplified summary of presumed ALK-1 and ENG signaling via TGF-β and BMP-9 in endothelial cells (EC); the genes mutated in HHT are circled. Main components of the scheme are (a) inciting event(s) upregulate the expression of angiogenic factors, such as VEGF, which induce EC mitogenesis; newly formed vessels will develop into a stable neovasculature; (b) this process leads to a vascular dysplastic response when signaling through aberrant ALK-1 and/or ENG, or in a closely related pathway (question marks); (c) ephrinB2 and EPHB4 imbalance, possibly through involvement of Notch signaling; and (d) modifier influences, potentially genetic and/or hemodynamic. Inflammation and involvement of circulating precursor cells may be relevant.
